PEG10: innate immunity interactions
Curated in InnateDB. Organism: Homo sapiens.

Complex of 19 interactors (physical association). anti tag coimmunoprecipitation, epithelial cell, embryonic kidney cell line, PMID 21903422
Complex of 9 interactors (physical association). anti tag coimmunoprecipitation, epithelial cell, embryonic kidney cell line, PMID 21903422